A KEGG ortholog group

This ortholog is germ cell-specific gene 1-like protein.
KEGG ortholog K28851
Symbol: GSG1L

Genes in model organisms:
* Homo sapiens (human): GSG1L, GSG1L2
* Rattus norvegicus (rat): Gsg1l2, Gsg1l
